MNXR202120: reaction in the MetaNetX namespace

Reaction: UDP (MNXM1102128) + aldosterone hemiacetal 18-beta-glucuronide (MNXM1369396) + H(+) (MNXM1) = UDP-alpha-D-glucuronate (MNXM1104890) + aldosterone hemiacetal (MNXM726397)
Mass and charge balanced.
Compounds:
- UDP (MNXM1102128; chebi:58223), C9H11N2O12P2, charge -3, SMILES O=C1C=CN([C@@H]2O[C@H](COP(=O)([O-])OP(=O)([O-])[O-])[C@@H](O)[C@H]2O)C(=O)N1
- aldosterone hemiacetal 18-beta-glucuronide (MNXM1369396; chebi:193596), C27H35O11, charge -1, SMILES C[C@]12CCC(=O)C=C1CC[C@@H]1[C@@H]2[C@@H]2C[C@]3(C(O[C@@H]4O[C@H](C(=O)[O-])[C@@H](O)[C@H](O)[C@H]4O)O2)[C@@H](C(=O)CO)CC[C@@H]13
- H(+) (MNXM1; mnx:PROTON), H, charge 1, SMILES [H+]
- UDP-alpha-D-glucuronate (MNXM1104890; chebi:58052), C15H19N2O18P2, charge -3, SMILES O=C1C=CN([C@@H]2O[C@H](COP(=O)([O-])OP(=O)([O-])O[C@H]3O[C@H](C(=O)[O-])[C@@H](O)[C@H](O)[C@H]3O)[C@@H](O)[C@H]2O)C(=O)N1
- aldosterone hemiacetal (MNXM726397; chebi:30834), C21H28O5, charge 0, SMILES C[C@]12CCC(=O)C=C1CC[C@@H]1[C@@H]2[C@@H]2C[C@]3(C(O)O2)[C@@H](C(=O)CO)CC[C@@H]13

The same reaction in each source database:
- Rhea 74563: aldosterone hemiacetal + UDP-alpha-D-glucuronate = aldosterone hemiacetal 18-beta-glucuronide + UDP + H(+)
